Schematic illustration of the DOI-mediated pathway for the enhancement of liver regeneration
Serotonin reverts age-related capillarization and failure of regeneration in the liver through a VEGF-dependent pathway. Katarzyna Furrer, et al. Proc Natl Acad Sci U S A. 2011 Feb 15;108(7):2945-2950. PMC3041135, F5

Schematic illustration of the DOI-mediated pathway for the enhancement of liver regeneration. Exogenous DOI (1) stimulates endothelial cells to express and release VEGF (2), which binds to endothelial Vegf receptors and opens fenestrae, eventually improving hepatic perfusion (3). The open fenestrae enable the adhesion of platelets to sinusoids after injury. The activated platelets release endogenous serotonin to initiate a regenerative response. The improved porosity and blood flow increase the availability of additional factors and nutrients required for the initiation and completion of liver regeneration (4).

Text mining of the figure suggests these Homo sapiens genes: PGF, VEGFC, VEGFD, VEGFB, VEGFA
